Ubiquitin carboxyl-terminal hydrolase 36 (gene USP36, UniProt Q9P275, HMDBP10119, locus 17q25.3); also called Deubiquitinating enzyme 36, Ubiquitin thiolesterase 36, Ubiquitin-specific-processing protease 36

Organism: Homo sapiens
Type: enzyme
EC: 2.3.2.-, 3.4.19.12
Location: Nucleus; nucleolus
General function: Involved in ubiquitin thiolesterase activity
Specific function: May be required for maintaining multiple types of adult stem cells. May function as a transcriptional repressor by continually deubiquiting histone H2B at the promoters of genes critical for cellular differentiation, thereby preventing histone H3 'Lys-4' trimethylation (H3K4)
Domains: UCH (PF00443)

Associated metabolites
Water

Gene Ontology
Function: hydrolase activity, acting on ester bonds; catalytic activity; hydrolase activity; thiolester hydrolase activity; ubiquitin thiolesterase activity
Process: metabolic process; catabolic process; macromolecule catabolic process; cellular macromolecule catabolic process; modification-dependent macromolecule catabolic process; modification-dependent protein catabolic process; ubiquitin-dependent protein catabolic process

References
PMID 14702039, PMID 15489334, PMID 18669648, PMID 19690332, PMID 18691976, PMID 17081983, PMID 17924679, PMID 19413330, PMID 17974005, PMID 19007248, PMID 10819331, PMID 12429849, PMID 16565220, PMID 14715245